Tricarboxylic acid cycle in Rhizobium rhizogenes (strain K84 / ATCC BAA-868) (Agrobacterium radiobacter)

Class: Carbohydrate metabolism

Sub-pathway: succinate from succinyl-CoA (ligase route)
Step 1 of 1: Succinate--CoA ligase [ADP-forming] subunit beta, gene sucC (Arad_4336), UniProt B9JCF4, EC 6.2.1.5
  succinyl-CoA + ADP + phosphate => succinate + ATP + CoA [RHEA:17661]
  succinyl-CoA + GDP + phosphate => GTP + succinate + CoA [RHEA:22120]
  Cofactors: Mg(2+)
  Evidence for the pathway: by sequence model
